# DPY19;Other
Organism: Homo sapiens
Source: Almen2009, classes

Members (6):
DPY19L1, DPY19L2, DPY19L2P1, DPY19L2P2, DPY19L3, DPY19L4